Organism: Homo sapiens

Subunits:
B-cell lymphoma/leukemia 10 (BCL10, UniProt O95999). Involved in adaptive immune response (PubMed:25365219). Promotes apoptosis, pro-caspase-9 maturation and activation of NF-kappa-B via NIK and IKK. May be an adapter protein between upstream TNFR1-TRADD-RIP complex and the downstream NIK-IKK-IKAP complex. Is a substrate for MALT1 (PubMed:18264101).
Caspase recruitment domain-containing protein 11 (CARD11, UniProt Q9BXL7). Involved in the costimulatory signal essential for T-cell receptor (TCR)-mediated T-cell activation. Its binding to DPP4 induces T-cell proliferation and NF-kappa-B activation in a T-cell receptor/CD3-dependent manner. Activates NF-kappa-B via BCL10 and IKK. Stimulates the phosphorylation of BCL10.
FYN-binding protein (FYB, UniProt O15117). Acts as an adapter protein of the FYN and LCP2 signaling cascades in T-cells. Modulates the expression of interleukin-2 (IL-2). Involved in platelet activation. Prevents the degradation of SKAP1 and SKAP2. May play a role in linking T-cell signaling to remodeling of the actin cytoskeleton.
Mucosa-associated lymphoid tissue lymphoma translocation protein 1 (MALT1, UniProt Q9UDY8), EC 3.4.22.-. Enhances BCL10-induced activation of NF-kappa-B. Involved in nuclear export of BCL10. Binds to TRAF6, inducing TRAF6 oligomerization and activation of its ligase activity. Has ubiquitin ligase activity. MALT1-dependent BCL10 cleavage plays an important role in T-cell antigen receptor-induced integrin adhesion.

Enzyme or complex: FYB-CARMA1-BCL-10-MALT1 complex